Candidate Homo sapiens genes, from OCR of the figure and alias matching: ATM, ATR

Caption: Potential mechanism for SR proteins to prevent R-loop formation during transcriptional elongation. The Pol II-associated SR proteins may help displace nascent RNA from the template DNA to suppress R-loop formation during transcriptional elongation. The absence of SR proteins may introduce positive and negative DNA supercoiling in front and back of induced R-loops, thereby retarding the movement of the Pol II complex. Prolonged RNA loops may potentiate DNA breaks and initial ssDNA breaks may be further converted to dsDNA breaks by both DNA replication dependent and independent mechanisms. Recognition of DSBs by the MRN complex recruits ATM to trigger the S-phase checkpoint. DSBs may be further trimmed by the exonuclease activity of the MRN to produce excessive single-stranded 3′ overhangs, which induces the binding of the single strand DNA binding protein RPA and recruits ATR. The activated ATM/ATR pathway triggers a cascade of events, leading to cell cycle arrest or apoptosis.
Paper: SR proteins in Vertical Integration of Gene Expression from Transcription to RNA Processing to Translation. Xiang-Yang Zhong, et al. Mol Cell. ;35(1):1-10. PMC2744344, F3
Pathway figure: Potential mechanism for SR proteins to prevent R-loop formation during transcriptional elongation
